Decrease, E2 blood concentrations at hypothalamus leads to Increased, secretion of GnRH from hypothalamus
Key event relationship 1087, AOP-Wiki
Upstream event: Decrease, E2 blood concentrations at hypothalamus
Downstream event: Increased, secretion of GnRH from hypothalamus

Part of:
- Antiestrogen activity leading to ovarian adenomas and granular cell tumors in the mouse (AOP 165)